MNXR185983: leucyl aminopeptidase

Reaction: a proteinogenic amino acid (MNXM1075) + Protein-With-N-Terminal-Pro (MNXM744351) = Protein-With-N-Terminal-X-Pro (MNXM744312) + H2O (WATER)
Not balanced or not checked.
Compounds:
- a proteinogenic amino acid (MNXM1075; metacycM:Amino-Acids-20), C2H4NO2*, charge 0, SMILES [*][C@H]([NH3+])C(=O)[O-]
- Protein-With-N-Terminal-Pro (MNXM744351; seedM:cpd37087), C7H11N2O2*2, charge 1, SMILES [*]C(=O)[C@@H]([*])NC(=O)[C@@H]1CCC[NH2+]1
- Protein-With-N-Terminal-X-Pro (MNXM744312; seedM:cpd36889), C9H13N3O3*3, charge 1, SMILES [*]C(=O)[C@@H]([*])NC(=O)[C@@H]1CCCN1C(=O)[C@H]([*])[NH3+]
- H2O (WATER; mnx:WATER), H2O, charge 0, SMILES [H]O[H]
EC numbers: 3.4.11.1 (leucyl aminopeptidase); 3.4.11.9 (Xaa-Pro aminopeptidase)

The same reaction in each source database:
- ModelSEED rxn44887: H2O + Protein-With-N-Terminal-X-Pro = Amino-Acids-20 + Protein-With-N-Terminal-Pro
